Acetylthiocholine
Dreissena polymorpha, Comparative Toxicogenomics Database, MeSH D000122

Interactions in context:
- ACHE protein results in increased metabolism of Acetylthiocholine (PMID 16966160)
